Organism: Homo sapiens
Category: Metabolic

Proteins:
Cytochrome P450 3A4 (CYP3A4, P08684)

Compounds and other labels in the diagram:
Liver; Methantheline

Description:
Metabolites of Methantheline are predicted with biotransformer.

References:
PMID 35536252, PMID 11181494, PMID 3460094, PMID 3267210

Pathway: Methantheline Predicted Metabolism Pathway (SMP0174548, PW176223)